Decrease, Number of worker bees leads to impaired, Hive thermoregulation
Key event relationship 573, AOP-Wiki
Upstream event: Decrease, Number of worker bees
Downstream event: impaired, Hive thermoregulation

Part of:
- Nicotinic acetylcholine receptor activation contributes to accumulation of damaged mitochondrial DNA and leads to colony loss/failure (AOP 80)
- Suppression of immune system contributes to impaired development and leads to colony loss/failure (AOP 84)